N(7)-methylguanine-tRNA biosynthesis in Exiguobacterium artemiae (strain DSM 17290 / CCUG 55495 / CIP 109462 / JCM 13490 / 255-15) (Exiguobacterium sibiricum)

Class: tRNA modification

Member: tRNA (guanine-N(7)-)-methyltransferase, gene trmB (Exig_2260), UniProt B1YKF9, EC 2.1.1.33
  guanosine(46) in tRNA + S-adenosyl-L-methionine = N(7)-methylguanosine(46) in tRNA + S-adenosyl-L-homocysteine [RHEA:42708]
  Evidence for the pathway: by sequence model
